MNXR194907: leucyl aminopeptidase

Reaction: Arg-Gly-Phe + H2O = arginine + glycyl-DL-phenylalanine
Not balanced or not checked.
Compounds:
- Arg-Gly-Phe (MNXM1137271; sabiorkM:31594)
- H2O (WATER; mnx:WATER), H2O, charge 0, SMILES [H]O[H]
- arginine (MNXM739526; chebi:29016), C6H14N4O2, charge 0, SMILES N=C(N)NCCCC(N)C(=O)O
- glycyl-DL-phenylalanine (MNXM739788; chebi:137014), C11H14N2O3, charge 0, SMILES NCC(=O)NC(CC1=CC=CC=C1)C(=O)O
EC numbers: 3.4.11.1 (leucyl aminopeptidase)

The same reaction in each source database:
- SABIO-RK 15468: H2O + Arg-Gly-Phe = Arginine + Gly-Phe
